Reaction class: C1b-C1b:C1z+*-*+C8y:C2b-C2b; C1z-C8y:C1b-*:C5x+C8y+O1a-C8y+C8y+O5x; C5x-C8y:O5x+*-*+C1b:C1z+C2y-C8y+C8y; N2y-N4y:*-*:C2y+C8y+O3a-C8y+C8y+O1b
KEGG reaction class RC03422 (atom-type changes at the reaction centre, the different atoms and the matched atoms)

Substrate-product pairs
- 4-Hydroxy-2-methyl-3-oxo-4-[(2E,6E)-farnesyl]-3,4-dihydroquinoline 1-oxide / Aurachin C

Reactions
- Aurachin C + NADH + H+ + Oxygen <=> 4-Hydroxy-2-methyl-3-oxo-4-[(2E,6E)-farnesyl]-3,4-dihydroquinoline 1-oxide + NAD+ + H2O (R11382)
- Aurachin C + NADPH + H+ + Oxygen <=> 4-Hydroxy-2-methyl-3-oxo-4-[(2E,6E)-farnesyl]-3,4-dihydroquinoline 1-oxide + NADP+ + H2O (R11383)

Pathways
- Biosynthesis of various antibiotics (rn00998)
- Metabolic pathways (rn01100)
- Biosynthesis of secondary metabolites (rn01110)

Orthologs
- aurachin C monooxygenase/isomerase [EC:1.14.13.222] (K21272)
